emamectin benzoate
Conopomorpha sinensis, Comparative Toxicogenomics Database, MeSH C108024

Emamectin benzoate affects the expression of mRNA:
- VG (PMID 30279662)

Effects on cell and tissue processes:
- emamectin benzoate results in decreased female gonad development (PMID 30279662)
- emamectin benzoate results in decreased oviposition (PMID 30279662)
